Pathway: CDP-diacylglycerol biosynthesis
Organism: Mus musculus (Mouse)

Class: Phospholipid metabolism

Sub-pathway: CDP-diacylglycerol from sn-glycerol 3-phosphate
Step 1 of 3: Glycerol-3-phosphate acyltransferase 1, mitochondrial, gene Gpam, UniProt Q61586, EC 2.3.1.15
  sn-glycerol 3-phosphate + an acyl-CoA => a 1-acyl-sn-glycero-3-phosphate + CoA [RHEA:15325]
  (9Z,12Z)-octadecadienoyl-CoA + sn-glycerol 3-phosphate => 1-(9Z,12Z)-octadecadienoyl-sn-glycero-3-phosphate + CoA [RHEA:37203]
  sn-glycerol 3-phosphate + (9Z)-octadecenoyl-CoA => 1-(9Z-octadecenoyl)-sn-glycero-3-phosphate + CoA [RHEA:37199]
  sn-glycerol 3-phosphate + octadecanoyl-CoA => 1-octadecanoyl-sn-glycero-3-phosphate + CoA [RHEA:37195]
  sn-glycerol 3-phosphate + hexadecanoyl-CoA => 1-hexadecanoyl-sn-glycero-3-phosphate + CoA [RHEA:35723]
  dodecanoyl-CoA + sn-glycerol 3-phosphate => 1-dodecanoyl-sn-glycerol 3-phosphate + CoA [RHEA:35727]
  1-acyl-sn-glycero-3-phospho-(1'-sn-glycerol) + an acyl-CoA => a 1,2-diacyl-sn-glycero-3-phospho-(1'-sn-glycerol) + CoA [RHEA:33203]
  Location: Mitochondrion outer membrane; Peripheral membrane protein
  Evidence for the pathway: by similarity
Step 1 of 3: Glycerol-3-phosphate acyltransferase 2, mitochondrial, gene Gpat2, UniProt Q14DK4, EC 2.3.1.15, 2.3.1.51
  sn-glycerol 3-phosphate + an acyl-CoA => a 1-acyl-sn-glycero-3-phosphate + CoA [RHEA:15325] PMID:22905194, PMID:17013544, PMID:17689486
  a 1-acyl-sn-glycero-3-phosphate + an acyl-CoA => a 1,2-diacyl-sn-glycero-3-phosphate + CoA [RHEA:19709] PMID:22905194
  1-(9Z-octadecenoyl)-sn-glycero-3-phosphate + (9Z)-octadecenoyl-CoA => 1,2-di-(9Z-octadecenoyl)-sn-glycero-3-phosphate + CoA [RHEA:37131] PMID:22905194
  1-(9Z-octadecenoyl)-sn-glycero-3-phosphate + (5Z,8Z,11Z,14Z)-eicosatetraenoyl-CoA => 1-(9Z)-octadecenoyl-2-(5Z,8Z,11Z,14Z)-eicosatetraenoyl-sn-glycero-3-phosphate + CoA [RHEA:37443] PMID:22905194
  (5Z,8Z,11Z,14Z)-eicosatetraenoyl-CoA + sn-glycerol 3-phosphate => 1-(5Z,8Z,11Z,14Z-eicosatetraenoyl)-sn-glycero-3-phosphate + CoA [RHEA:37463] PMID:22905194
  Regulation: Inhibited by N-ethylmaleimide (NEM).
  Location: Mitochondrion outer membrane; Multi-pass membrane protein
  Evidence for the pathway: experimental (PMID:22905194)
Step 1 of 3: Glycerol-3-phosphate acyltransferase 3, gene Gpat3, UniProt Q8C0N2, EC 2.3.1.15, 2.3.1.51
  sn-glycerol 3-phosphate + an acyl-CoA => a 1-acyl-sn-glycero-3-phosphate + CoA [RHEA:15325] PMID:17170135
  a 1-acyl-sn-glycero-3-phosphate + an acyl-CoA => a 1,2-diacyl-sn-glycero-3-phosphate + CoA [RHEA:19709]
  dodecanoyl-CoA + sn-glycerol 3-phosphate => 1-dodecanoyl-sn-glycerol 3-phosphate + CoA [RHEA:35727] PMID:17170135
  sn-glycerol 3-phosphate + hexadecanoyl-CoA => 1-hexadecanoyl-sn-glycero-3-phosphate + CoA [RHEA:35723] PMID:11003606
  sn-glycerol 3-phosphate + (9Z)-octadecenoyl-CoA => 1-(9Z-octadecenoyl)-sn-glycero-3-phosphate + CoA [RHEA:37199] PMID:11003606
  (9Z,12Z)-octadecadienoyl-CoA + sn-glycerol 3-phosphate => 1-(9Z,12Z)-octadecadienoyl-sn-glycero-3-phosphate + CoA [RHEA:37203]
  1-tetradecanoyl-sn-glycerol 3-phosphate + (9Z)-octadecenoyl-CoA => 1-tetradecanoyl-2-(9Z)-octadecenoyl-sn-glycero-3-phosphate + CoA [RHEA:37187]
  1-hexadecanoyl-sn-glycero-3-phosphate + (9Z)-octadecenoyl-CoA => 1-hexadecanoyl-2-(9Z-octadecenoyl)-sn-glycero-3-phosphate + CoA [RHEA:33187]
  1-(9Z-octadecenoyl)-sn-glycero-3-phosphate + (9Z)-octadecenoyl-CoA => 1,2-di-(9Z-octadecenoyl)-sn-glycero-3-phosphate + CoA [RHEA:37131]
  1-(6Z,9Z,12Z-octadecatrienoyl)-sn-glycero-3-phosphate + (9Z)-octadecenoyl-CoA => (6Z,9Z,12Z)-octadecatrienoyl-2-(9Z)-octadecenoyl-sn-glycero-3-phosphate + CoA [RHEA:37179]
  1-(9Z,12Z,15Z)-octadecatrienoyl-sn-glycero-3-phosphate + (9Z)-octadecenoyl-CoA => 1-(9Z,12Z,15Z)-octadecatrienoyl-2-(9Z)-octadecenoyl-sn-glycero-3-phosphate + CoA [RHEA:37139]
  1-(9Z-octadecenoyl)-sn-glycero-3-phosphate + tetradecanoyl-CoA => 1-(9Z)-octadecenoyl-2-tetradecanoyl-sn-glycero-3-phosphate + CoA [RHEA:37171]
  1-(9Z-octadecenoyl)-sn-glycero-3-phosphate + hexadecanoyl-CoA => 1-(9Z)-octadecenoyl-2-hexadecanoyl-sn-glycero-3-phosphate + CoA [RHEA:37143]
  1-(9Z-octadecenoyl)-sn-glycero-3-phosphate + octadecanoyl-CoA => 1-(9Z-octadecenoyl)-2-octadecanoyl-sn-glycero-3-phosphate + CoA [RHEA:37147]
  1-(9Z-octadecenoyl)-sn-glycero-3-phosphate + (9Z,12Z)-octadecadienoyl-CoA => 1-(9Z)-octadecenoyl-2-(9Z,12Z)-octadecadienoyl-sn-glycero-3-phosphate + CoA [RHEA:37159]
  1-(5Z,8Z,11Z,14Z-eicosatetraenoyl)-sn-glycero-3-phosphate + (9Z)-octadecenoyl-CoA => 1-(5Z,8Z,11Z,14Z)-eicosatetraenoyl-2-(9Z)-octadecenoyl-sn-glycero-3-phosphate + CoA [RHEA:37455]
  Location: Endoplasmic reticulum membrane; Multi-pass membrane protein
  Function: Converts glycerol-3-phosphate to 1-acyl-sn-glycerol-3-phosphate (lysophosphatidic acid or LPA) by incorporating an acyl moiety at the sn-1 position of the glycerol backbone (PubMed:17170135). Also converts LPA into 1,2-diacyl-sn-glycerol-3-phosphate (phosphatidic acid or PA) by incorporating an acyl moiety at the sn-2 position of the glycerol backbone (By similarity). Protects cells against lipotoxicity (By similarity).
Step 1 of 3: Glycerol-3-phosphate acyltransferase 4, gene Gpat4, UniProt Q8K2C8, EC 2.3.1.15
  sn-glycerol 3-phosphate + an acyl-CoA => a 1-acyl-sn-glycero-3-phosphate + CoA [RHEA:15325] PMID:18238778
  dodecanoyl-CoA + sn-glycerol 3-phosphate => 1-dodecanoyl-sn-glycerol 3-phosphate + CoA [RHEA:35727]
  sn-glycerol 3-phosphate + hexadecanoyl-CoA => 1-hexadecanoyl-sn-glycero-3-phosphate + CoA [RHEA:35723] PMID:18238778
  sn-glycerol 3-phosphate + octadecanoyl-CoA => 1-octadecanoyl-sn-glycero-3-phosphate + CoA [RHEA:37195]
  sn-glycerol 3-phosphate + (9Z)-octadecenoyl-CoA => 1-(9Z-octadecenoyl)-sn-glycero-3-phosphate + CoA [RHEA:37199]
  (9Z,12Z)-octadecadienoyl-CoA + sn-glycerol 3-phosphate => 1-(9Z,12Z)-octadecadienoyl-sn-glycero-3-phosphate + CoA [RHEA:37203]
  Location: Endoplasmic reticulum membrane; Multi-pass membrane protein
Step 2 of 3: 1-acyl-sn-glycerol-3-phosphate acyltransferase alpha, gene Agpat1, UniProt O35083, EC 2.3.1.51
  a 1-acyl-sn-glycero-3-phosphate + an acyl-CoA => a 1,2-diacyl-sn-glycero-3-phosphate + CoA [RHEA:19709]
  1-(9Z-octadecenoyl)-sn-glycero-3-phosphate + (9Z)-octadecenoyl-CoA => 1,2-di-(9Z-octadecenoyl)-sn-glycero-3-phosphate + CoA [RHEA:37131]
  1-(9Z-octadecenoyl)-sn-glycero-3-phosphate + hexadecanoyl-CoA => 1-(9Z)-octadecenoyl-2-hexadecanoyl-sn-glycero-3-phosphate + CoA [RHEA:37143]
  heptadecanoyl-CoA + 1-(9Z-octadecenoyl)-sn-glycero-3-phosphate => 1-(9Z)-octadecenoyl-2-heptadecanoyl-sn-glycero-3-phosphate + CoA [RHEA:37155]
  1-(9Z-octadecenoyl)-sn-glycero-3-phosphate + octadecanoyl-CoA => 1-(9Z-octadecenoyl)-2-octadecanoyl-sn-glycero-3-phosphate + CoA [RHEA:37147]
  1-(9Z-octadecenoyl)-sn-glycero-3-phosphate + (9Z,12Z)-octadecadienoyl-CoA => 1-(9Z)-octadecenoyl-2-(9Z,12Z)-octadecadienoyl-sn-glycero-3-phosphate + CoA [RHEA:37159]
  1-(9Z-octadecenoyl)-sn-glycero-3-phosphate + tetradecanoyl-CoA => 1-(9Z)-octadecenoyl-2-tetradecanoyl-sn-glycero-3-phosphate + CoA [RHEA:37171]
  pentadecanoyl-CoA + 1-(9Z-octadecenoyl)-sn-glycero-3-phosphate => 1-(9Z)-octadecenoyl-2-pentadecanoyl-sn-glycero-3-phosphate + CoA [RHEA:37175]
  1-hexadecanoyl-sn-glycero-3-phosphate + (9Z)-octadecenoyl-CoA => 1-hexadecanoyl-2-(9Z-octadecenoyl)-sn-glycero-3-phosphate + CoA [RHEA:33187]
  1-(9Z,12Z,15Z)-octadecatrienoyl-sn-glycero-3-phosphate + (9Z)-octadecenoyl-CoA => 1-(9Z,12Z,15Z)-octadecatrienoyl-2-(9Z)-octadecenoyl-sn-glycero-3-phosphate + CoA [RHEA:37139]
  1-(6Z,9Z,12Z-octadecatrienoyl)-sn-glycero-3-phosphate + (9Z)-octadecenoyl-CoA => (6Z,9Z,12Z)-octadecatrienoyl-2-(9Z)-octadecenoyl-sn-glycero-3-phosphate + CoA [RHEA:37179]
  1-eicosanoyl-sn-glycero-3-phosphate + (9Z)-octadecenoyl-CoA => 1-eicosanoyl-2-(9Z)-octadecenoyl-sn-glycero-3-phosphate + CoA [RHEA:37183]
  1-tetradecanoyl-sn-glycerol 3-phosphate + (9Z)-octadecenoyl-CoA => 1-tetradecanoyl-2-(9Z)-octadecenoyl-sn-glycero-3-phosphate + CoA [RHEA:37187]
  1-(9Z-octadecenoyl)-sn-glycero-3-phosphate + (5Z,8Z,11Z,14Z)-eicosatetraenoyl-CoA => 1-(9Z)-octadecenoyl-2-(5Z,8Z,11Z,14Z)-eicosatetraenoyl-sn-glycero-3-phosphate + CoA [RHEA:37443]
  1-(9Z-octadecenoyl)-sn-glycero-3-phosphate + dodecanoyl-CoA => 1-(9Z)-octadecenoyl-2-dodecanoyl-sn-glycero-3-phosphate + CoA [RHEA:37591]
  (6Z)-octadecenoyl-CoA + 1-(9Z-octadecenoyl)-sn-glycero-3-phosphate => 1-(9Z)-octadecenoyl-2-(6Z)-octadecenoyl-sn-glycero-3-phosphate + CoA [RHEA:37607]
  (11Z)-octadecenoyl-CoA + 1-(9Z-octadecenoyl)-sn-glycero-3-phosphate => 1-(9Z)-octadecenoyl-2-(11Z)-octadecenoyl-sn-glycero-3-phosphate + CoA [RHEA:37603]
  (9Z)-hexadecenoyl-CoA + 1-(9Z-octadecenoyl)-sn-glycero-3-phosphate => 1-(9Z-octadecenoyl)-2-(9Z-hexadecenoyl)-sn-glycero-3-phosphate + CoA [RHEA:40195]
  Location: Endoplasmic reticulum membrane; Multi-pass membrane protein
  Function: Converts 1-acyl-sn-glycerol-3-phosphate (lysophosphatidic acid or LPA) into 1,2-diacyl-sn-glycerol-3-phosphate (phosphatidic acid or PA) by incorporating an acyl moiety at the sn-2 position of the glycerol backbone.
Step 2 of 3: 1-acyl-sn-glycerol-3-phosphate acyltransferase beta, gene Agpat2, UniProt Q8K3K7, EC 2.3.1.51
  a 1-acyl-sn-glycero-3-phosphate + an acyl-CoA => a 1,2-diacyl-sn-glycero-3-phosphate + CoA [RHEA:19709] PMID:15367102
  1-(9Z-octadecenoyl)-sn-glycero-3-phosphate + (9Z)-octadecenoyl-CoA => 1,2-di-(9Z-octadecenoyl)-sn-glycero-3-phosphate + CoA [RHEA:37131]
  1-(9Z-octadecenoyl)-sn-glycero-3-phosphate + hexadecanoyl-CoA => 1-(9Z)-octadecenoyl-2-hexadecanoyl-sn-glycero-3-phosphate + CoA [RHEA:37143]
  heptadecanoyl-CoA + 1-(9Z-octadecenoyl)-sn-glycero-3-phosphate => 1-(9Z)-octadecenoyl-2-heptadecanoyl-sn-glycero-3-phosphate + CoA [RHEA:37155]
  1-(9Z-octadecenoyl)-sn-glycero-3-phosphate + (9Z,12Z)-octadecadienoyl-CoA => 1-(9Z)-octadecenoyl-2-(9Z,12Z)-octadecadienoyl-sn-glycero-3-phosphate + CoA [RHEA:37159]
  1-(9Z-octadecenoyl)-sn-glycero-3-phosphate + tetradecanoyl-CoA => 1-(9Z)-octadecenoyl-2-tetradecanoyl-sn-glycero-3-phosphate + CoA [RHEA:37171]
  pentadecanoyl-CoA + 1-(9Z-octadecenoyl)-sn-glycero-3-phosphate => 1-(9Z)-octadecenoyl-2-pentadecanoyl-sn-glycero-3-phosphate + CoA [RHEA:37175]
  1-hexadecanoyl-sn-glycero-3-phosphate + (9Z)-octadecenoyl-CoA => 1-hexadecanoyl-2-(9Z-octadecenoyl)-sn-glycero-3-phosphate + CoA [RHEA:33187]
  1-tetradecanoyl-sn-glycerol 3-phosphate + (9Z)-octadecenoyl-CoA => 1-tetradecanoyl-2-(9Z)-octadecenoyl-sn-glycero-3-phosphate + CoA [RHEA:37187]
  1-(9Z,12Z,15Z)-octadecatrienoyl-sn-glycero-3-phosphate + (9Z)-octadecenoyl-CoA => 1-(9Z,12Z,15Z)-octadecatrienoyl-2-(9Z)-octadecenoyl-sn-glycero-3-phosphate + CoA [RHEA:37139]
  1-(6Z,9Z,12Z-octadecatrienoyl)-sn-glycero-3-phosphate + (9Z)-octadecenoyl-CoA => (6Z,9Z,12Z)-octadecatrienoyl-2-(9Z)-octadecenoyl-sn-glycero-3-phosphate + CoA [RHEA:37179]
  1-eicosanoyl-sn-glycero-3-phosphate + (9Z)-octadecenoyl-CoA => 1-eicosanoyl-2-(9Z)-octadecenoyl-sn-glycero-3-phosphate + CoA [RHEA:37183]
  1-hexadecanoyl-sn-glycero-3-phosphate + octadecanoyl-CoA => 1-hexadecanoyl-2-octadecanoyl-sn-glycero-3-phosphate + CoA [RHEA:35907]
  1-hexadecanoyl-sn-glycero-3-phosphate + (5Z,8Z,11Z,14Z)-eicosatetraenoyl-CoA => 1-hexadecanoyl-2-(5Z,8Z,11Z,14Z-eicosatetraenoyl)-sn-glycero-3-phosphate + CoA [RHEA:35915]
  1-hexadecanoyl-sn-glycero-3-phosphate + hexadecanoyl-CoA => 1,2-dihexadecanoyl-sn-glycero-3-phosphate + CoA [RHEA:35903]
  1-hexadecanoyl-sn-glycero-3-phosphate + tetradecanoyl-CoA => 1-hexadecanoyl-2-tetradecanoyl-sn-glycero-3-phosphate + CoA [RHEA:35899]
  (11Z)-octadecenoyl-CoA + 1-(9Z-octadecenoyl)-sn-glycero-3-phosphate => 1-(9Z)-octadecenoyl-2-(11Z)-octadecenoyl-sn-glycero-3-phosphate + CoA [RHEA:37603]
  Location: Endoplasmic reticulum membrane; Multi-pass membrane protein
  Function: Converts 1-acyl-sn-glycerol-3-phosphate (lysophosphatidic acid or LPA) into 1,2-diacyl-sn-glycerol-3-phosphate (phosphatidic acid or PA) by incorporating an acyl moiety at the sn-2 position of the glycerol backbone.
Step 2 of 3: 1-acyl-sn-glycerol-3-phosphate acyltransferase gamma, gene Agpat3, UniProt Q9D517, EC 2.3.1.51
  a 1-acyl-sn-glycero-3-phosphate + an acyl-CoA => a 1,2-diacyl-sn-glycero-3-phosphate + CoA [RHEA:19709] PMID:15367102, PMID:19114731
  pentadecanoyl-CoA + 1-(9Z-octadecenoyl)-sn-glycero-3-phosphate => 1-(9Z)-octadecenoyl-2-pentadecanoyl-sn-glycero-3-phosphate + CoA [RHEA:37175]
  heptadecanoyl-CoA + 1-(9Z-octadecenoyl)-sn-glycero-3-phosphate => 1-(9Z)-octadecenoyl-2-heptadecanoyl-sn-glycero-3-phosphate + CoA [RHEA:37155]
  1-(9Z-octadecenoyl)-sn-glycero-3-phosphate + octadecanoyl-CoA => 1-(9Z-octadecenoyl)-2-octadecanoyl-sn-glycero-3-phosphate + CoA [RHEA:37147]
  nonadecanoyl-CoA + 1-(9Z-octadecenoyl)-sn-glycero-3-phosphate => 1-(9Z)-octadecenoyl-2-nonadecanoyl-sn-glycero-3-phosphate + CoA [RHEA:37595]
  1-(9Z-octadecenoyl)-sn-glycero-3-phosphate + (5Z,8Z,11Z,14Z)-eicosatetraenoyl-CoA => 1-(9Z)-octadecenoyl-2-(5Z,8Z,11Z,14Z)-eicosatetraenoyl-sn-glycero-3-phosphate + CoA [RHEA:37443] PMID:19114731
  1-(9Z-octadecenoyl)-sn-glycero-3-phosphate + (9Z)-octadecenoyl-CoA => 1,2-di-(9Z-octadecenoyl)-sn-glycero-3-phosphate + CoA [RHEA:37131]
  1-(9Z-octadecenoyl)-sn-glycero-3-phosphate + (9Z,12Z)-octadecadienoyl-CoA => 1-(9Z)-octadecenoyl-2-(9Z,12Z)-octadecadienoyl-sn-glycero-3-phosphate + CoA [RHEA:37159]
  1-(9Z-octadecenoyl)-sn-glycero-3-phosphocholine + (5Z,8Z,11Z,14Z)-eicosatetraenoyl-CoA => 1-(9Z)-octadecenoyl-2-(5Z,8Z,11Z,14Z)-icosatetraenoyl-sn-glycero-3-phosphocholine + CoA [RHEA:37395]
  1-(9Z-octadecenoyl)-sn-glycero-3-phospho-(1D-myo-inositol) + (5Z,8Z,11Z,14Z)-eicosatetraenoyl-CoA => 1-(9Z-octadecenoyl)-2-(5Z,8Z,11Z,14Z-eicosatetraenoyl)-sn-glycero-3-phospho-1D-myo-inositol + CoA [RHEA:42216]
  1-(9Z-octadecenoyl)-sn-glycero-3-phospho-L-serine + (5Z,8Z,11Z,14Z)-eicosatetraenoyl-CoA => 1-(9Z-octadecenoyl)-2-(5Z,8Z,11Z,14Z-eicosatetraenoyl)-sn-glycero-3-phospho-L-serine + CoA [RHEA:37379]
  1-hexadecanoyl-sn-glycero-3-phosphate + (9Z)-octadecenoyl-CoA => 1-hexadecanoyl-2-(9Z-octadecenoyl)-sn-glycero-3-phosphate + CoA [RHEA:33187] PMID:19114731
  1-hexadecanoyl-sn-glycero-3-phosphate + (5Z,8Z,11Z,14Z)-eicosatetraenoyl-CoA => 1-hexadecanoyl-2-(5Z,8Z,11Z,14Z-eicosatetraenoyl)-sn-glycero-3-phosphate + CoA [RHEA:35915] PMID:19114731
  1-heptadecanoyl-sn-glycero-3-phosphate + (5Z,8Z,11Z,14Z)-eicosatetraenoyl-CoA => 1-heptadecanoyl-2-(5Z,8Z,11Z,14Z)-eicosatetraenoyl-sn-glycero-3-phosphate + CoA [RHEA:42220]
  1-octadecanoyl-sn-glycero-3-phosphate + (9Z)-octadecenoyl-CoA => 1-octadecanoyl-2-(9Z-octadecenoyl)-sn-glycero-3-phosphate + CoA [RHEA:37163]
  1-octadecanoyl-sn-glycero-3-phosphate + (5Z,8Z,11Z,14Z)-eicosatetraenoyl-CoA => 1-octadecanoyl-2-(5Z,8Z,11Z,14Z-eicosatetraenoyl)-sn-glycero-3-phosphate + CoA [RHEA:42588] PMID:19114731
  1-(9Z-octadecenoyl)-sn-glycero-3-phosphate + hexadecanoyl-CoA => 1-hexadecanoyl-2-(9Z-octadecenoyl)-sn-glycero-3-phosphate + CoA [RHEA:42592]
  1-O-(9Z-octadecenyl)-sn-glycero-3-phosphate + (5Z,8Z,11Z,14Z)-eicosatetraenoyl-CoA => 1-O-(9Z-octadecenyl)-2-(5Z,8Z,11Z,14Z-eicosatetraenoyl)-sn-glycero-3-phosphate + CoA [RHEA:45404] PMID:19114731
  a 1-acyl-sn-glycero-3-phospho-(1D-myo-inositol) + (5Z,8Z,11Z,14Z)-eicosatetraenoyl-CoA => a 1-acyl-2-(5Z,8Z,11Z,14Z-eicosatetraenoyl)-sn-glycero-3-phospho-(1D-myo-inositol) + CoA [RHEA:37015] PMID:19114731
  Regulation: In males, activity increases in an age-dependent fashion, maybe derived from the induction by sex-hormones.
  Location: Endoplasmic reticulum membrane; Multi-pass membrane protein. Nucleus envelope
Step 2 of 3: 1-acyl-sn-glycerol-3-phosphate acyltransferase delta, gene Agpat4, UniProt Q8K4X7, EC 2.3.1.51
  a 1-acyl-sn-glycero-3-phosphate + an acyl-CoA => a 1,2-diacyl-sn-glycero-3-phosphate + CoA [RHEA:19709] PMID:15367102, PMID:24333445
  (4Z,7Z,10Z,13Z,16Z,19Z)-docosahexaenoyl-CoA + 1-hexadecanoyl-sn-glycero-3-phosphate => 1-hexadecanoyl-2-(4Z,7Z,10Z,13Z,16Z,19Z-docosahexaenoyl)-sn-glycero-3-phosphate + CoA [RHEA:55300] PMID:24333445
  1-octadecanoyl-sn-glycero-3-phosphate + (9Z,12Z)-octadecadienoyl-CoA => 1-octadecanoyl-2-(9Z,12Z-octadecadienoyl)-sn-glycero-3-phosphate + CoA [RHEA:55304] PMID:24333445
  1-octadecanoyl-sn-glycero-3-phosphate + (4Z,7Z,10Z,13Z,16Z,19Z)-docosahexaenoyl-CoA => 1-octadecanoyl-2-(4Z,7Z,10Z,13Z,16Z,19Z-docosahexaenoyl)-sn-glycero-3-phosphate + CoA [RHEA:55308] PMID:24333445
  (4Z,7Z,10Z,13Z,16Z,19Z)-docosahexaenoyl-CoA + 1-(9Z-octadecenoyl)-sn-glycero-3-phosphate => 1-(9Z-octadecenoyl)-2-(4Z,7Z,10Z,13Z,16Z,19Z-docosahexaenoyl)-sn-glycero-3-phosphate + CoA [RHEA:55312] PMID:24333445
  Location: Endoplasmic reticulum membrane; Multi-pass membrane protein
  Function: Converts 1-acyl-sn-glycerol-3-phosphate (lysophosphatidic acid or LPA) into 1,2-diacyl-sn-glycerol-3-phosphate (phosphatidic acid or PA) by incorporating an acyl moiety at the sn-2 position of the glycerol backbone (PubMed:15367102). Exhibits high acyl-CoA specificity for polyunsaturated fatty acyl-CoA, especially docosahexaenoyl-CoA (22:6-CoA, DHA-CoA) (PubMed:24333445).
Step 2 of 3: 1-acyl-sn-glycerol-3-phosphate acyltransferase epsilon, gene Agpat5, UniProt Q9D1E8, EC 2.3.1.51
  a 1-acyl-sn-glycero-3-phosphate + an acyl-CoA => a 1,2-diacyl-sn-glycero-3-phosphate + CoA [RHEA:19709] PMID:15367102
  1-(9Z-octadecenoyl)-sn-glycero-3-phosphate + tetradecanoyl-CoA => 1-(9Z)-octadecenoyl-2-tetradecanoyl-sn-glycero-3-phosphate + CoA [RHEA:37171]
  pentadecanoyl-CoA + 1-(9Z-octadecenoyl)-sn-glycero-3-phosphate => 1-(9Z)-octadecenoyl-2-pentadecanoyl-sn-glycero-3-phosphate + CoA [RHEA:37175]
  1-(9Z-octadecenoyl)-sn-glycero-3-phosphate + octadecanoyl-CoA => 1-(9Z-octadecenoyl)-2-octadecanoyl-sn-glycero-3-phosphate + CoA [RHEA:37147]
  nonadecanoyl-CoA + 1-(9Z-octadecenoyl)-sn-glycero-3-phosphate => 1-(9Z)-octadecenoyl-2-nonadecanoyl-sn-glycero-3-phosphate + CoA [RHEA:37595]
  1-(9Z-octadecenoyl)-sn-glycero-3-phosphoethanolamine + (9Z)-octadecenoyl-CoA => 1,2-di-(9Z-octadecenoyl)-sn-glycero-3-phosphoethanolamine + CoA [RHEA:37499]
  1-(9Z-octadecenoyl)-sn-glycero-3-phosphocholine + (9Z)-octadecenoyl-CoA => 1,2-di-(9Z-octadecenoyl)-sn-glycero-3-phosphocholine + CoA [RHEA:37387]
  1-(9Z-octadecenoyl)-sn-glycero-3-phospho-(1D-myo-inositol) + (5Z,8Z,11Z,14Z)-eicosatetraenoyl-CoA => 1-(9Z-octadecenoyl)-2-(5Z,8Z,11Z,14Z-eicosatetraenoyl)-sn-glycero-3-phospho-1D-myo-inositol + CoA [RHEA:42216]
  1-(9Z-octadecenoyl)-sn-glycero-3-phospho-L-serine + (9Z)-octadecenoyl-CoA => 1,2-di-(9Z)-octadecenoyl-sn-glycero-3-phospho-L-serine + CoA [RHEA:37407]
  1-(9Z-octadecenoyl)-sn-glycero-3-phospho-L-serine + (5Z,8Z,11Z,14Z)-eicosatetraenoyl-CoA => 1-(9Z-octadecenoyl)-2-(5Z,8Z,11Z,14Z-eicosatetraenoyl)-sn-glycero-3-phospho-L-serine + CoA [RHEA:37379]
  1-hexadecanoyl-sn-glycero-3-phosphate + (9Z)-octadecenoyl-CoA => 1-hexadecanoyl-2-(9Z-octadecenoyl)-sn-glycero-3-phosphate + CoA [RHEA:33187]
  1-heptadecanoyl-sn-glycero-3-phosphate + (9Z)-octadecenoyl-CoA => 1-heptadecanoyl-2-(9Z)-octadecenoyl-sn-glycero-3-phosphate + CoA [RHEA:37151]
  1-(5Z,8Z,11Z,14Z-eicosatetraenoyl)-sn-glycero-3-phosphate + (9Z)-octadecenoyl-CoA => 1-(5Z,8Z,11Z,14Z)-eicosatetraenoyl-2-(9Z)-octadecenoyl-sn-glycero-3-phosphate + CoA [RHEA:37455]
  1-octadecanoyl-sn-glycero-3-phosphate + (9Z)-octadecenoyl-CoA => 1-octadecanoyl-2-(9Z-octadecenoyl)-sn-glycero-3-phosphate + CoA [RHEA:37163]
  1-(9Z-octadecenoyl)-sn-glycero-3-phosphate + (5Z,8Z,11Z,14Z)-eicosatetraenoyl-CoA => 1-(9Z)-octadecenoyl-2-(5Z,8Z,11Z,14Z)-eicosatetraenoyl-sn-glycero-3-phosphate + CoA [RHEA:37443]
  heptadecanoyl-CoA + 1-(9Z-octadecenoyl)-sn-glycero-3-phosphate => 1-(9Z)-octadecenoyl-2-heptadecanoyl-sn-glycero-3-phosphate + CoA [RHEA:37155]
  1-(9Z-octadecenoyl)-sn-glycero-3-phosphocholine + (5Z,8Z,11Z,14Z)-eicosatetraenoyl-CoA => 1-(9Z)-octadecenoyl-2-(5Z,8Z,11Z,14Z)-icosatetraenoyl-sn-glycero-3-phosphocholine + CoA [RHEA:37395]
  1-(9Z-octadecenoyl)-sn-glycero-3-phosphate + (9Z)-octadecenoyl-CoA => 1,2-di-(9Z-octadecenoyl)-sn-glycero-3-phosphate + CoA [RHEA:37131]
  1-(9Z-octadecenoyl)-sn-glycero-3-phosphate + hexadecanoyl-CoA => 1-hexadecanoyl-2-(9Z-octadecenoyl)-sn-glycero-3-phosphate + CoA [RHEA:42592]
  Location: Endoplasmic reticulum membrane; Multi-pass membrane protein. Nucleus envelope. Mitochondrion
Step 2 of 3: Lysocardiolipin acyltransferase 1, gene Lclat1, UniProt Q3UN02, EC 2.3.1.-, 2.3.1.51
  a 1-acyl-sn-glycero-3-phosphate + an acyl-CoA => a 1,2-diacyl-sn-glycero-3-phosphate + CoA [RHEA:19709]
  a 1-acyl-sn-glycero-3-phospho-(1D-myo-inositol) + an acyl-CoA => a 1,2-diacyl-sn-glycero-3-phospho-(1D-myo-inositol) + CoA [RHEA:33195]
  1-acyl-sn-glycero-3-phospho-(1'-sn-glycerol) + an acyl-CoA => a 1,2-diacyl-sn-glycero-3-phospho-(1'-sn-glycerol) + CoA [RHEA:33203]
  1-hexadecanoyl-sn-glycero-3-phosphate + (9Z)-octadecenoyl-CoA => 1-hexadecanoyl-2-(9Z-octadecenoyl)-sn-glycero-3-phosphate + CoA [RHEA:33187]
  1-(9Z-octadecenoyl)-sn-glycero-3-phosphate + (9Z)-octadecenoyl-CoA => 1,2-di-(9Z-octadecenoyl)-sn-glycero-3-phosphate + CoA [RHEA:37131]
  1-(9Z,12Z)-octadecadienoyl-sn-glycero-3-phosphate + (9Z)-octadecenoyl-CoA => 1-(9Z,12Z)-octadecadienoyl-2-(9Z)-octadecenoyl-sn-glycero-3-phosphate + CoA [RHEA:37135]
  1-(9Z,12Z,15Z)-octadecatrienoyl-sn-glycero-3-phosphate + (9Z)-octadecenoyl-CoA => 1-(9Z,12Z,15Z)-octadecatrienoyl-2-(9Z)-octadecenoyl-sn-glycero-3-phosphate + CoA [RHEA:37139]
  1-(9Z-octadecenoyl)-sn-glycero-3-phosphate + hexadecanoyl-CoA => 1-(9Z)-octadecenoyl-2-hexadecanoyl-sn-glycero-3-phosphate + CoA [RHEA:37143]
  1-(9Z-octadecenoyl)-sn-glycero-3-phosphate + octadecanoyl-CoA => 1-(9Z-octadecenoyl)-2-octadecanoyl-sn-glycero-3-phosphate + CoA [RHEA:37147]
  1-acyl-sn-glycero-3-phospho-(1'-sn-glycerol) + (9Z)-octadecenoyl-CoA => 1-acyl-2-(9Z-octadecenoyl)-sn-glycero-3-phospho-(1'-sn-glycerol) + CoA [RHEA:37619]
  a 1-acyl-sn-glycero-3-phospho-(1D-myo-inositol) + (9Z)-octadecenoyl-CoA => a 1-acyl-2-(9Z-octadecenoyl)-sn-glycero-3-phospho-(1D-myo-inositol) + CoA [RHEA:37623]
  1-hexadecanoyl-sn-glycero-3-phospho-(1D-myo-inositol) + hexadecanoyl-CoA => 1,2-dihexadecanoyl-sn-glycero-3-phospho-(1D-myo-inositol) + CoA [RHEA:35871]
  1-hexadecanoyl-sn-glycero-3-phospho-(1D-myo-inositol) + octadecanoyl-CoA => 1-hexadecanoyl-2-octadecanoyl-sn-glycero-3-phospho-(1D-myo-inositol) + CoA [RHEA:35875]
  1-hexadecanoyl-sn-glycero-3-phospho-(1D-myo-inositol) + (9Z)-octadecenoyl-CoA => 1-hexadecanoyl-2-(9Z-octadecenoyl)-sn-glycero-3-phospho-(1D-myo-inositol) + CoA [RHEA:35879]
  1-hexadecanoyl-sn-glycero-3-phospho-(1D-myo-inositol) + (9Z,12Z)-octadecadienoyl-CoA => 1-hexadecanoyl-2-(9Z,12Z-octadecadienoyl)-sn-glycero-3-phospho-(1D-myo-inositol) + CoA [RHEA:35883]
  1-hexadecanoyl-sn-glycero-3-phospho-(1D-myo-inositol) + (5Z,8Z,11Z,14Z)-eicosatetraenoyl-CoA => 1-hexadecanoyl-2-(5Z,8Z,11Z,14Z-eicosatetraenoyl)-sn-glycero-3-phospho-D-myo-inositol + CoA [RHEA:35867]
  1-hexadecanoyl-sn-glycero-3-phospho-(1'-sn-glycerol) + hexadecanoyl-CoA => 1,2-dihexadecanoyl-sn-glycero-3-phospho-(1'-sn-glycerol) + CoA [RHEA:35851]
  1-hexadecanoyl-sn-glycero-3-phospho-(1'-sn-glycerol) + octadecanoyl-CoA => 1-hexadecanoyl-2-octadecanoyl-sn-glycero-3-phospho-(1'-sn-glycerol) + CoA [RHEA:35887]
  1-hexadecanoyl-sn-glycero-3-phospho-(1'-sn-glycerol) + (9Z)-octadecenoyl-CoA => 1-hexadecanoyl-2-(9Z-octadecenoyl)-sn-glycero-3-phospho-(1'-sn-glycerol) + CoA [RHEA:35891]
  1-hexadecanoyl-sn-glycero-3-phospho-(1'-sn-glycerol) + (9Z,12Z)-octadecadienoyl-CoA => 1-hexadecanoyl-2-(9Z,12Z-octadecadienoyl)-sn-glycero-3-phospho-(1'-sn-glycerol) + CoA [RHEA:35895]
  1-tetradecanoyl-sn-glycero-3-phospho-(1'-sn-glycerol) + (9Z)-octadecenoyl-CoA => 1-tetradecanoyl-2-(9Z-octadecenoyl)-sn-glycero-3-phospho-(1'-sn-glycerol) + CoA [RHEA:37643]
  1-octadecanoyl-sn-glycero-3-phospho-(1'-sn-glycerol) + (9Z)-octadecenoyl-CoA => 1-octadecanoyl-2-(9Z-octadecenoyl)-sn-glycero-3-phospho-(1'-sn-glycerol) + CoA [RHEA:37647]
  1-(9Z-octadecenoyl)-sn-glycero-3-phospho-(1'-sn-glycerol) + (9Z)-octadecenoyl-CoA => 1,2-di-(9Z-octadecenoyl)-sn-glycero-3-phospho-(1'-sn-glycerol) + CoA [RHEA:37651]
  1-hexadecanoyl-sn-glycero-3-phospho-(1D-myo-inositol) + dodecanoyl-CoA => 1-hexadecanoyl-2-dodecanoyl-sn-glycero-3-phospho-(1D-myo-inositol) + CoA [RHEA:37639]
  1',3'-bis-[1-acyl-sn-glycero-3-phospho]-glycerol + (9Z)-octadecenoyl-CoA => 1'-[1-acyl-2-(9Z)-octadecenoyl-sn-glycero-3-phospho],3'-[1-acyl,2-hydroxy-sn-glycero-3-phospho]-glycerol + CoA [RHEA:37615] PMID:15152008
  1'-[1,2-diacyl-sn-glycero-3-phospho],3'-[1-acyl-sn-glycero-3-phospho]-glycerol + (9Z)-octadecenoyl-CoA => 1'-[1,2-diacyl-sn-glycero-3-phospho],3'-[1-acyl,2-(9Z)-octadecenoyl-sn-glycero-3-phospho]-glycerol + CoA [RHEA:37611] PMID:15152008
  1'-[1,2-diacyl-sn-glycero-3-phospho],3'-[1-acyl-sn-glycero-3-phospho]-glycerol + (9Z,12Z)-octadecadienoyl-CoA => 1'-[1,2-diacyl-sn-glycero-3-phospho],3'-[1-acyl,2-(9Z,12Z)-octadecadienoyl-sn-glycero-3-phospho]-glycerol + CoA [RHEA:37675] PMID:15152008
  1'-[1,2-diacyl-sn-glycero-3-phospho],3'-[1-acyl-sn-glycero-3-phospho]-glycerol + dodecanoyl-CoA => 1'-[1,2-diacyl-sn-glycero-3-phospho],3'-[1-acyl,2-dodecanoyl-sn-glycero-3-phospho]-glycerol + CoA [RHEA:37679] PMID:15152008
  1',3'-bis-[1-acyl-sn-glycero-3-phospho]-glycerol + dodecanoyl-CoA => 1'-[1-acyl-2-dodecanoyl-sn-glycero-3-phospho],3'-[1-acyl,2-hydroxy-sn-glycero-3-phospho]-glycerol + CoA [RHEA:37683] PMID:15152008
  a 1-acyl-sn-glycero-3-phosphate + (9Z)-octadecenoyl-CoA => a 1-acyl-2-(9Z-octadecenoyl)-sn-glycero-3-phosphate + CoA [RHEA:37427] PMID:15152008
  1',3'-bis-[1-acyl-sn-glycero-3-phospho]-glycerol + (9Z,12Z)-octadecadienoyl-CoA => 1'-[1-acyl-2-(9Z,12Z)-octadecadienoyl-sn-glycero-3-phospho],3'-[1-acyl,2-hydroxy-sn-glycero-3-phospho]-glycerol + CoA [RHEA:37687] PMID:15152008
  1',3'-bis-[1-acyl-sn-glycero-3-phospho]-glycerol + hexadecanoyl-CoA => 1'-[1-acyl-2-hexadecanoyl-sn-glycero-3-phospho],3'-[1-acyl,2-hydroxy-sn-glycero-3-phospho]-glycerol + CoA [RHEA:37691] PMID:15152008
  1',3'-bis-[1-acyl-sn-glycero-3-phospho]-glycerol + octadecanoyl-CoA => 1'-[1-acyl-2-octadecanoyl-sn-glycero-3-phospho],3'-[1-acyl,2-hydroxy-sn-glycero-3-phospho]-glycerol + CoA [RHEA:37695] PMID:15152008
  1'-[1,2-diacyl-sn-glycero-3-phospho],3'-[1-acyl-sn-glycero-3-phospho]-glycerol + octanoyl-CoA => 1'-[1,2-diacyl-sn-glycero-3-phospho],3'-[1-acyl,2-octanoyl-sn-glycero-3-phospho]-glycerol + CoA [RHEA:38623] PMID:15152008
  1',3'-bis-[1-acyl-sn-glycero-3-phospho]-glycerol + octanoyl-CoA => 1'-[1-acyl-2-octanoyl-sn-glycero-3-phospho],3'-[1-acyl,2-hydroxy-sn-glycero-3-phospho]-glycerol + CoA [RHEA:38627] PMID:15152008
  1'-[1,2-diacyl-sn-glycero-3-phospho],3'-[1-acyl-sn-glycero-3-phospho]-glycerol + hexadecanoyl-CoA => 1'-[1,2-diacyl-sn-glycero-3-phospho],3'-[1-acyl,2-hexadecanoyl-sn-glycero-3-phospho]-glycerol + CoA [RHEA:38631] PMID:15152008
  1'-[1,2-diacyl-sn-glycero-3-phospho],3'-[1-acyl-sn-glycero-3-phospho]-glycerol + (5Z,8Z,11Z,14Z)-eicosatetraenoyl-CoA => 1'-[1,2-diacyl-sn-glycero-3-phospho],3'-[1-acyl,2-(5Z,8Z,11Z,14Z)-eicosatetraenoyl-sn-glycero-3-phospho]-glycerol + CoA [RHEA:38635] PMID:15152008
  1',3'-bis-[1-acyl-sn-glycero-3-phospho]-glycerol + (5Z,8Z,11Z,14Z)-eicosatetraenoyl-CoA => 1'-[1-acyl-2-(5Z,8Z,11Z,14Z)-eicosatetraenoyl-sn-glycero-3-phospho],3'-[1-acyl,2-hydroxy-sn-glycero-3-phospho]-glycerol + CoA [RHEA:38639] PMID:15152008
  a 1-acyl-sn-glycero-3-phospho-(1D-myo-inositol) + octadecanoyl-CoA => a 1-acyl-2-octadecanoyl-sn-glycero-3-phospho-(1D-myo-inositol) + CoA [RHEA:43960] PMID:20668164
  a 2-acyl-sn-glycero-3-phospho-D-myo-inositol + octadecanoyl-CoA => 1-octadecanoyl-2-acyl-sn-glycero-3-phospho-1D-myo-inositol + CoA [RHEA:43964] PMID:20668164
  Location: Endoplasmic reticulum membrane; Multi-pass membrane protein
  Function: Exhibits acyl-CoA:lysocardiolipin acyltransferase (ALCAT) activity; catalyzes the reacylation of lyso-cardiolipin to cardiolipin (CL), a key step in CL remodeling (PubMed:15152008). Recognizes both monolysocardiolipin and dilysocardiolipin as substrates with a preference for linoleoyl-CoA and oleoyl-CoA as acyl donors (PubMed:15152008). Also exhibits 1-acyl-sn-glycerol-3-phosphate acyltransferase activity (AGPAT) activity; converts 1-acyl-sn-glycerol-3- phosphate (lysophosphatidic acid or LPA) into 1,2-diacyl-sn-glycerol-3- phosphate (phosphatidic acid or PA) by incorporating an acyl moiety at the sn-2 position of the glycerol backbone (By similarity). Possesses lysophosphatidylinositol acyltransferase (LPIAT) activity (PubMed:20668164). Possesses lysophosphatidylglycerol acyltransferase (LPGAT) activity (By similarity). Required for establishment of the hematopoietic and endothelial lineages (PubMed:17675553).
Step 3 of 3: Phosphatidate cytidylyltransferase 1, gene Cds1, UniProt P98191, EC 2.7.7.41
  a 1,2-diacyl-sn-glycero-3-phosphate + CTP + H(+) => a CDP-1,2-diacyl-sn-glycerol + diphosphate [RHEA:16229]
  1-octadecanoyl-2-(5Z,8Z,11Z,14Z-eicosatetraenoyl)-sn-glycero-3-phosphate + CTP + H(+) => 1-octadecanoyl-2-(5Z,8Z,11Z,14Z-eicosatetraenoyl)-sn-glycero-3-cytidine-5'-diphosphate + diphosphate [RHEA:45648]
  1-octadecanoyl-2-(9Z,12Z-octadecadienoyl)-sn-glycero-3-phosphate + CTP + H(+) => 1-octadecanoyl-2-(9Z,12Z-octadecadienoyl)-sn-glycero-3-cytidine-5'-diphosphate + diphosphate [RHEA:45660]
  1-hexadecanoyl-2-(5Z,8Z,11Z,14Z-eicosatetraenoyl)-sn-glycero-3-phosphate + CTP + H(+) => 1-hexadecanoyl-2-(5Z,8Z,11Z,14Z-eicosatetraenoyl)-sn-glycero-3-cytidine-5'-diphosphate + diphosphate [RHEA:45652]
  1,2-di-(5Z,8Z,11Z,14Z)-eicosatetraenoyl-sn-glycero-3-phosphate + CTP + H(+) => 1,2-di-(5Z,8Z,11Z,14Z-eicosatetraenoyl)-sn-glycero-3-cytidine-5'-diphosphate + diphosphate [RHEA:45656]
  1-octadecanoyl-2-(9Z-octadecenoyl)-sn-glycero-3-phosphate + CTP + H(+) => 1-octadecanoyl-2-(9Z-octadecenoyl)-sn-glycero-3-cytidine-5'-diphosphate + diphosphate [RHEA:45664]
  1-octadecanoyl-2-(4Z,7Z,10Z,13Z,16Z,19Z-docosahexaenoyl)-sn-glycero-3-phosphate + CTP + H(+) => 1-octadecanoyl-2-(4Z,7Z,10Z,13Z,16Z,19Z-docosahexaenoyl)-sn-glycero-3-cytidine-5'-diphosphate + diphosphate [RHEA:45668]
  1,2-di-(9Z,12Z-octadecadienoyl)-sn-glycero-3-phosphate + CTP + H(+) => 1,2-di-(9Z,12Z-octadecadienoyl)-sn-glycero-3-cytidine-5'-diphosphate + diphosphate [RHEA:45672]
  1,2-di-(9Z-octadecenoyl)-sn-glycero-3-phosphate + CTP + H(+) => 1,2-di-(9Z-octadecenoyl)-sn-glycero-3-cytidine-5'-diphosphate + diphosphate [RHEA:45676]
  Cofactors: Mg(2+)
  Location: Endoplasmic reticulum membrane; Multi-pass membrane protein
  Function: Catalyzes the conversion of phosphatidic acid (PA) to CDP-diacylglycerol (CDP-DAG), an essential intermediate in the synthesis of phosphatidylglycerol, cardiolipin and phosphatidylinositol (By similarity). Exhibits almost no acyl chain preference for PA, showing no discrimination for the sn-1/sn-2 acyl chain composition of PAs (By similarity). Plays an important role in regulating the growth of lipid droplets which are storage organelles at the center of lipid and energy homeostasis (PubMed:26946540). Positively regulates the differentiation and development of adipocytes (PubMed:26946540).
Step 3 of 3: Phosphatidate cytidylyltransferase 2, gene Cds2, UniProt Q99L43, EC 2.7.7.41
  a 1,2-diacyl-sn-glycero-3-phosphate + CTP + H(+) => a CDP-1,2-diacyl-sn-glycerol + diphosphate [RHEA:16229]
  1-octadecanoyl-2-(5Z,8Z,11Z,14Z-eicosatetraenoyl)-sn-glycero-3-phosphate + CTP + H(+) => 1-octadecanoyl-2-(5Z,8Z,11Z,14Z-eicosatetraenoyl)-sn-glycero-3-cytidine-5'-diphosphate + diphosphate [RHEA:45648]
  1-octadecanoyl-2-(9Z,12Z-octadecadienoyl)-sn-glycero-3-phosphate + CTP + H(+) => 1-octadecanoyl-2-(9Z,12Z-octadecadienoyl)-sn-glycero-3-cytidine-5'-diphosphate + diphosphate [RHEA:45660]
  1-hexadecanoyl-2-(5Z,8Z,11Z,14Z-eicosatetraenoyl)-sn-glycero-3-phosphate + CTP + H(+) => 1-hexadecanoyl-2-(5Z,8Z,11Z,14Z-eicosatetraenoyl)-sn-glycero-3-cytidine-5'-diphosphate + diphosphate [RHEA:45652]
  1,2-di-(5Z,8Z,11Z,14Z)-eicosatetraenoyl-sn-glycero-3-phosphate + CTP + H(+) => 1,2-di-(5Z,8Z,11Z,14Z-eicosatetraenoyl)-sn-glycero-3-cytidine-5'-diphosphate + diphosphate [RHEA:45656]
  1-octadecanoyl-2-(9Z-octadecenoyl)-sn-glycero-3-phosphate + CTP + H(+) => 1-octadecanoyl-2-(9Z-octadecenoyl)-sn-glycero-3-cytidine-5'-diphosphate + diphosphate [RHEA:45664]
  1-octadecanoyl-2-(4Z,7Z,10Z,13Z,16Z,19Z-docosahexaenoyl)-sn-glycero-3-phosphate + CTP + H(+) => 1-octadecanoyl-2-(4Z,7Z,10Z,13Z,16Z,19Z-docosahexaenoyl)-sn-glycero-3-cytidine-5'-diphosphate + diphosphate [RHEA:45668]
  1,2-di-(9Z,12Z-octadecadienoyl)-sn-glycero-3-phosphate + CTP + H(+) => 1,2-di-(9Z,12Z-octadecadienoyl)-sn-glycero-3-cytidine-5'-diphosphate + diphosphate [RHEA:45672]
  1,2-di-(9Z-octadecenoyl)-sn-glycero-3-phosphate + CTP + H(+) => 1,2-di-(9Z-octadecenoyl)-sn-glycero-3-cytidine-5'-diphosphate + diphosphate [RHEA:45676]
  Location: Endoplasmic reticulum membrane; Multi-pass membrane protein
Step 3 of 3: Phosphatidate cytidylyltransferase, mitochondrial, gene Tamm41, UniProt Q3TUH1, EC 2.7.7.41
  a 1,2-diacyl-sn-glycero-3-phosphate + CTP + H(+) => a CDP-1,2-diacyl-sn-glycerol + diphosphate [RHEA:16229]
  Cofactors: Mg(2+)
  Location: Mitochondrion inner membrane; Peripheral membrane protein; Matrix side
  Function: Catalyzes the conversion of phosphatidic acid (PA) to CDP-diacylglycerol (CDP-DAG), an essential intermediate in the synthesis of phosphatidylglycerol, cardiolipin and phosphatidylinositol.
  Evidence for the pathway: by similarity
